MNXR116466: reaction in the MetaNetX namespace

Reaction: 2 beta-D-glucose (MNXM1364060) + a proanthocyanidin (MNXM740237) + 2 H2O (WATER) = a (2R,3R)-flavan-3-ol-3'-O-glucoside (MNXM164417) + a (2R,3S)-flavan-3-ol-3'-O-glucoside (MNXM164418) + O2 (MNXM735438)
Not balanced or not checked.

The same reaction in each source database:
- MetaCyc RXN-10691: a (2R,3R)-flavan-3-ol-3'-O-glucoside + a (2R,3S)-flavan-3-ol-3'-O-glucoside + dioxygen => a proanthocyanidin + 2 H2O + 2 beta-D-glucopyranose
